Reaction: S-adenosyl-L-methionine:benzoate O-methyltransferase
KEGG reaction R10447

Equation:
S-Adenosyl-L-methionine + Benzoate <=> S-Adenosyl-L-homocysteine + Methyl benzoate

Compounds:
S-Adenosyl-L-methionine (C00019, C15H22N6O5S)
S-Adenosyl-L-homocysteine (C00021, C14H20N6O5S)
Benzoate (C00180, C7H6O2)
Methyl benzoate (C20645, C8H8O2)

Substrate-product pairs:
S-Adenosyl-L-methionine / S-Adenosyl-L-homocysteine (RC00003)
Benzoate / Methyl benzoate (RC00460)

Enzymes:
benzoate O-methyltransferase (EC 2.1.1.273)

Cross-references:
RHEA: 36102
